Target: FAM98A
Organism: Homo sapiens
Identifier: Q8NCA5
Protein name: Protein TSLIG3A

Regulation collected from pathway and interaction resources:
FOXP3 (Forkhead box protein P3) regulates transcription of FAM98A [HTRIdb; PMID 20554955]
Binding partners, no direction known: DDX1 [HINT, IntAct; PMID 28040436, 29992460, 33961781]; RTRAF [HINT, IntAct; PMID 28040436, 25416956, 31515488]

Intercellular roles and location: intracellular